Tripelennamine
KEGG drug group DG00383

Class
  Anti-allergic agent
  DG01557  Histamine receptor antagonist
  DG01482  Histamine receptor H1 antagonist
  Metabolizing enzyme inhibitor
  DG01645  CYP2D6 inhibitor

Members
  D08645  Tripelennamine (INN)
  D02091  Tripelennamine hydrochloride (USP)
  D06246  Tripelennamine citrate

Comment
  ATC code: D04AA04 R06AC04
